Organism: Homo sapiens
Modification: phosphorylation

Substrates and sites (the sources may list a subunit or partner of the modifying enzyme):
AR: Tyr225 [PhosphoSite, SIGNOR; PMID 23906537]
CTNNB1: Tyr142 [HPRD, KEA, NCI-PID, PhosphoSite, REACH, SIGNOR, Sparser, phosphoELM; PMID 12640114, 14517306, 19047464, 19166962, 22264731, 22340496, 22605996, 24511551, 25803041]
CTTN: Tyr384 [HPRD, KEA, PhosphoSite, phosphoELM; PMID 16497976, 17016520, 17287340, 17389395, 18088087, 18491316, 18669648, 18707149, 19413330, 20068231, 9748248, 10921917, 12522270, 15169891]; Tyr421 [HPRD, KEA, NCI-PID, Sparser; PMID 10921917, 16497976, 17016520, 17287340, 17389395, 18088087, 18491316, 18669648, 18707149, 19413330, 20068231, 9748248, 12522270, 15169891, 15592455, 16176974, 29172953]; Tyr466 [KEA; PMID 10921917, 15169891]
DPYSL2: Tyr479 [PhosphoSite, REACH, Sparser; PMID 32655376]; Tyr499 [PhosphoSite, REACH, Sparser; PMID 32655376]
EZR: Tyr146 [PhosphoSite]; Tyr354 [PhosphoSite]; Tyr478 [PhosphoSite]
[this protein]: Tyr402 [HPRD, KEA, PhosphoSite, phosphoELM; PMID 17192257, 17389395, 18691976]; Ser434 [HPRD, KEA, PhosphoSite, phosphoELM; PMID 17192257, 18691976, 20068231]; Tyr615 [PhosphoSite]; Tyr714 [HPRD, KEA, PhosphoSite, SIGNOR, phosphoELM; PMID 10998246, 18691976, 19901323, 19159681]
GAB1: Tyr627 [PhosphoSite]
JUP: Tyr550 [HPRD, KEA, PhosphoSite, SIGNOR; PMID 14517306]
MET: Tyr1349 [PhosphoSite]
NSF: Tyr83 [KEA, PhosphoSite, phosphoELM; PMID 15322554]
PECAM1: Tyr690 [SIGNOR, dbPTM; PMID 12972546, 19342684]; Tyr713 [SIGNOR, Sparser, dbPTM; PMID 12972546, 33117780, 15592455, 18083107, 18088087, 19342684, 19690332, 9298995]
PRKCD: Tyr374 [PhosphoSite, SIGNOR; PMID 33411917]
PTK2: Tyr577 [REACH, SIGNOR; PMID 19339212]
STAT3: Tyr705 [HPRD, PhosphoSite, REACH, SIGNOR, Sparser, dbPTM, phosphoELM; PMID 26247733, 33391524, 12763138, 15592455, 15951569, 16568091, 17389395, 18083107, 18234692, 19534553, 7701321]

Enzyme: FER
Protein name: Tyrosine-protein kinase Fer